Left side:
- (5Z,8Z,11Z,14Z,17Z)-eicosapentaenoyl-CoA [(5Z,8Z,11Z,14Z,17Z)-icosapentaenoyl-CoA(4−)]: CHEBI:73862; formula C41H60N7O17P3S, charge -4; SMILES CC/C=C\C/C=C\C/C=C\C/C=C\C/C=C\CCCC(=O)SCCNC(=O)CCNC(=O)[C@H](O)C(C)(C)COP(=O)([O-])OP(=O)([O-])OC[C@H]1O[C@@H](n2cnc3c(N)ncnc32)[C@H](O)[C@@H]1OP(=O)([O-])[O-]
- O2 [dioxygen]: CHEBI:15379; formula O2, charge 0; SMILES O=O
Right side:
- (2E,5Z,8Z,11Z,14Z,17Z)-eicosahexaenoyl-CoA [(2E,5Z,8Z,11Z,14Z,17Z)-icosahexaenoyl-CoA(4−)]: CHEBI:187901; formula C41H58N7O17P3S, charge -4; SMILES CC/C=C\C/C=C\C/C=C\C/C=C\C/C=C\C/C=C/C(=O)SCCNC(=O)CCNC(=O)[C@H](O)C(C)(C)COP(=O)([O-])OP(=O)([O-])OC[C@H]1O[C@@H](n2cnc3c(N)ncnc32)[C@H](O)[C@@H]1OP(=O)([O-])[O-]
- H2O2 [hydrogen peroxide]: CHEBI:16240; formula H2O2, charge 0; SMILES OO
Reaction SMILES (left to right): CC/C=C\C/C=C\C/C=C\C/C=C\C/C=C\CCCC(=O)SCCNC(=O)CCNC(=O)[C@H](O)C(C)(C)COP(=O)([O-])OP(=O)([O-])OC[C@H]1O[C@@H](N2C=NC3=C2N=CN=C3N)[C@H](O)[C@@H]1OP(=O)([O-])[O-].O=O>>CC/C=C\C/C=C\C/C=C\C/C=C\C/C=C\C/C=C/C(=O)SCCNC(=O)CCNC(=O)[C@H](O)C(C)(C)COP(=O)([O-])OP(=O)([O-])OC[C@H]1O[C@@H](N2C=NC3=C2N=CN=C3N)[C@H](O)[C@@H]1OP(=O)([O-])[O-].[H]OO[H]
Status: approved, chemically balanced.

Enzymes curated in Swiss-Prot (7 proteins, 7 organisms):
- Homo sapiens (Human): ACOX1, Peroxisomal acyl-coenzyme A oxidase 1 (Q15067; physiological direction left-to-right; experimental; PMID:17603022)
- Bos taurus (Bovine): ACOX1, Peroxisomal acyl-coenzyme A oxidase 1 (Q3SZP5; physiological direction left-to-right; by similarity)
- Cavia porcellus (Guinea pig): ACOX1, Peroxisomal acyl-coenzyme A oxidase 1 (Q9Z1N0; physiological direction left-to-right; by similarity)
- Mus musculus (Mouse): Acox1, Peroxisomal acyl-coenzyme A oxidase 1 (Q9R0H0; physiological direction left-to-right; by similarity)
- Phascolarctos cinereus (Koala): ACOX1, Peroxisomal acyl-coenzyme A oxidase 1 (Q8HYL8; physiological direction left-to-right; by similarity)
- Pongo abelii (Sumatran orangutan) (Pongo pygmaeus abelii): ACOX1, Peroxisomal acyl-coenzyme A oxidase 1 (Q5RC19; physiological direction left-to-right; by similarity)
- Rattus norvegicus (Rat): Acox1, Peroxisomal acyl-coenzyme A oxidase 1 (P07872; physiological direction left-to-right; by similarity)

Literature: PMID:17603022

These participants make up RHEA:69643: (5Z,8Z,11Z,14Z,17Z)-eicosapentaenoyl-CoA + O2 = (2E,5Z,8Z,11Z,14Z,17Z)-eicosahexaenoyl-CoA + H2O2
Gene Ontology function: GO:0120524 long-chain fatty acyl-CoA oxidase activity
Specific form of: a long-chain 2,3-saturated fatty acyl-CoA + O2 = a long-chain (2E)-enoyl-CoA + H2O2 (RHEA:78851)
